Relations of Saccharomyces cerevisiae Tryparedoxin disulfide in KEGG, through Pathway Commons
The pairs below are inferred automatically from reactions and complexes. Any citations are for those, not for the pair itself.

Tryparedoxin disulfide is produced from Tryparedoxin; ribonucleoside diphosphate.